A KEGG ortholog group

Name of this ortholog: iron---cytochrome-c reductase
KEGG ortholog K28379
Symbol: omcA
EC: 1.16.2.1
